MNXR175421: EICOMP-RXN.c

Reaction: [4Fe-4S](1+) cluster (MNXM18980) = [4Fe-4S](2+) cluster (MNXM732007)
Not balanced or not checked.
Compounds:
- [4Fe-4S](1+) cluster (MNXM18980; chebi:33723), H4Fe4S4, charge 1, SMILES [H]S12[Fe]3S4([H])[Fe]1S1([H])[Fe]2S3([H])[Fe+]41
- [4Fe-4S](2+) cluster (MNXM732007; chebi:33722), H4Fe4S4, charge 2, SMILES [H]S12[Fe]3S4([H])[Fe]1S1([H])[Fe+]2S3([H])[Fe+]41

The same reaction in each source database:
- ModelSEED rxn19648 (EICOMP-RXN.c): Inactive-lactyl-Coa-dehydratases = Lact-Coa
